HipB regulon
Escherichia coli K-12 MG1655, RegulonDB 14.5

HipB is a transcriptional repressor that functions as the antagonist of HipA, which was the first protein found to mediate the phenomenon of persistence in E. coli. A small fraction of cells within a population are dormant persister cells; these cells are phenotypic variants that are not killed by antibiotics, leading to multidrug tolerance (MDT). Persistence may be ultimately due to global remodeling of the persister cell's ribosomes . The HipAB system can be categorized as a type II toxin/antitoxin module. In the absence of its binding partner HipB, HipA is toxic to the cell . Above a certain threshold, the level of HipA in the cell determines the typical duration of growth arrest. The threshold level is determined by the level of HipB . The HipAB system appears to be regulated at the level of HipB stability. Degradation of HipB is mainly dependent on the Lon protease, and is dependent on an unstructured 16 amino acid domain at the C terminus of the protein . A variety of crystal structures of HipB in complexes with DNA and HipA have been solved .

Encoded by: hipB
Also called: HipB
Active forms: HipB
Regulator type: transcription factor
Targets: 8 genes (0 activated, 8 repressed, 0 both)
Site symmetry: inverted-repeat
Sequences: binding site in capitals, flanks in lower case

Regulated transcription units and genes:
- hipBA (promoter hipBp, sigma70): hipB, antitoxin/DNA-binding transcriptional repressor HipB; hipA, serine/threonine-protein kinase toxin HipA
    repressor, site aaaacttataATATCCCCTTAAGCGGATAAacttgctgtg at 10.5 from the transcription start; strong evidence (a person inferred or reviewed a computer inference of sequence function based on similarity to a consensus sequence.; binding of purified proteins; gene expression analysis). PMID 8021189
    repressor, site ccagattgacTTATCCTCACTAAAGGATAAaacttataat at -18.5 from the transcription start; strong evidence (a person inferred or reviewed a computer inference of sequence function based on similarity to a consensus sequence.; binding of purified proteins; gene expression analysis; high-throughput dna affinity purification (dap) sequencing). PMID 8021189, 34824476
    repressor, site atcgcagcgtTTATCCCGTAGAGCGGATAAgatgtgtttc at -57.5 from the transcription start; strong evidence (a person inferred or reviewed a computer inference of sequence function based on similarity to a consensus sequence.; binding of purified proteins; gene expression analysis; high-throughput dna affinity purification (dap) sequencing). PMID 8021189, 34824476
    repressor, site atcctcctttTTATCCGCGATCGCGGATATcgcagcgttt at -85.5 from the transcription start; strong evidence (a person inferred or reviewed a computer inference of sequence function based on similarity to a consensus sequence.; binding of purified proteins; gene expression analysis). PMID 8021189
- relA-mazEF (promoter relAp1, sigma70): relA, GDP/GTP pyrophosphokinase; mazE, antitoxin of the MazF-MazE toxin-antitoxin system MazE; mazF, endoribonuclease toxin MazF
    repressor, site atagtttatgTATCCTGTAACCCTGCAACGCTGGCTCGGGATAgcgaagcgtt at 5.0 from the transcription start; strong evidence (automated inference based on similarity to consensus sequences; binding of purified proteins; gene expression analysis). PMID 24089053
- eutHA: eutH, putative ethanolamine permease EutH; eutA, ethanolamine ammonia-lyase reactivase EutA
    repressor, site tgccgcgtctTATCCAGCCTACGGGATTGCACATGTAGGGCGGATAaggcgtttac at -71.5 from the first gene; strong evidence (automated inference based on similarity to consensus sequences; binding of purified proteins; gene expression analysis). PMID 24089053
    repressor, site tgccgcatctTATCCAGCCTACGGGATTGCACATGTAGGGCGGATAaggcgttcac at -171.5 from the first gene; strong evidence (a person inferred or reviewed a computer inference of sequence function based on similarity to a consensus sequence.; binding of purified proteins; gene expression analysis). PMID 24089053
- fadH (promoter fadHp): fadH, 2,4-dienoyl-CoA reductase
    repressor, site gtggacgcctTATCCGCCCTACATGTGCAATTCCGTAACCTGGATAaaacgcgaca at -132.5 from the transcription start; strong evidence (a person inferred or reviewed a computer inference of sequence function based on similarity to a consensus sequence.; binding of purified proteins; gene expression analysis). PMID 24089053
